Organism: Salmonella typhi

Member: Lipoprotein signal peptidase, gene lspA (STY0056), UniProt Q8Z9N1, EC 3.4.23.36
  Release of signal peptides from bacterial membrane prolipoproteins. Hydrolyzes -Xaa-Yaa-Zaa-|-(S,diacylglyceryl)Cys-, in which Xaa is hydrophobic (preferably Leu), and Yaa (Ala or Ser) and Zaa (Gly or Ala) have small, neutral side chains.
  Location: Cell inner membrane; Multi-pass membrane protein
  Function: This protein specifically catalyzes the removal of signal peptides from prolipoproteins.
  Evidence for the pathway: by sequence model

Pathway: lipoprotein biosynthesis (signal peptide cleavage) (protein modification) in Salmonella typhi.
